Antiviral strategies targeting host factors and mechanisms obliging +ssRNA viral pathogens
Antiviral strategies targeting host factors and mechanisms obliging +ssRNA viral pathogens. Supreeti Mahajan, et al. Bioorg Med Chem. 2021 Sep 15;46:116356-116356. PMC8349405, F3

Schematic representation of host metabolic pathway for mammalian biogenic polyamine synthesis.

Automatic matches of the figure's words to Homo sapiens gene names (unchecked): ODC1, SRM, SMS, SMOX, SAT1, PAOX, EIF5A, DOHH, DHPS
Automatic matches of the figure's words to Mus musculus gene names (unchecked): Odc1, Srm, Sms, Smox, Sat1, Paox, Eif5a, Dohh, Dhps
